# AR-CCND1 complex

Organism: Homo sapiens
Source: CORUM
Cell line: HEK293 cells
Purification: coimmunoprecipitation; gst pull down
Reference: PMID 11328859

Cyclin D1 functions as a corepressor for the androgen receptor (AR). Ligand-mediated transcriptional activation of AR target genes is inhibited by cyclin D1 as well as cyclin D3. This function of cyclin D1 is independent of its role in cell cycle progression. Cyclin D1 directly binds to the AR in a ligand-independent manner. Cyclin D1 targets the AF-1 transactivation function. Corepressor activity of cyclin D1 can be explained by its ability to recruit HDACs and its inhibition of AR N- and C-terminal interactions.

Subunits (2):
- AR (androgen receptor): Androgen receptor
- CCND1 (cyclin D1): G1/S-specific cyclin-D1

Functions: nucleus; regulation of DNA-templated transcription; response to testosterone; cellular response to steroid hormone stimulus
Drugs: Using luciferase reporter gene experiments in PC3 cells and DU145 cells, it was shown that (the non-FDA approved drug) dihydrotestosterone (DHT) increases the activity of the AR-CCND1 complex (PMID: 11328859). However, CCND1 inhibits the transactivation activity of the androgen receptor.
